Examples of aripiprazole functional selectivity at the D2r: 1) Aripiprazole partially inhibits the G(A) pathway [], 2) acts as an antagonist at the G(BG) pathway [], 3) and acts as an agonist by increasing phosphorylation of GSK3 in the PFC []
Aripiprazole, A Drug that Displays Partial Agonism and Functional Selectivity. Erin W. Tuplin, et al. Curr Neuropharmacol. 2017 Nov;15(8):1192-1207. PMC5725548, F1

Examples of aripiprazole functional selectivity at the D2r: 1) Aripiprazole partially inhibits the G(α) pathway [], 2) acts as an antagonist at the G(βγ) pathway [], 3) and acts as an agonist by increasing phosphorylation of GSK3 in the PFC [].
